MNXR171882: reaction in the MetaNetX namespace

Reaction: O2 + 4 monapinone E = 2 dinapinone E + 2 H2O
Mass and charge balanced.
Compounds:
- O2 (MNXM735438; chebi:15379), O2, charge 0, SMILES O=O
- monapinone E (MNXM748192; chebi:146004), C23H30O8, charge 0, SMILES COC1=CC(O)=C2C(=C1)C=C1C[C@@H](C[C@H](O)C[C@H](O)CCCCCO)OC(=O)C1=C2O
- dinapinone E (MNXM748193; chebi:146005), C46H58O16, charge 0, SMILES COC1=C(C2=C(OC)C=C3C=C4C[C@@H](C[C@H](O)C[C@H](O)CCCCCO)OC(=O)C4=C(O)C3=C2O)C(O)=C2C(=C1)C=C1C[C@@H](C[C@H](O)C[C@H](O)CCCCCO)OC(=O)C1=C2O
- H2O (WATER; mnx:WATER), H2O, charge 0, SMILES [H]O[H]

The same reaction in each source database:
- Rhea 62816: 4 monapinone E + O2 = 2 dinapinone E + 2 H2O
